ADAMTS4: innate immunity interactions
Curated in InnateDB. Organism: Homo sapiens.

ADAMTS4 interacts with ELAVL1 (physical association; ADAMTS4 rna). anti bait coimmunoprecipitation, epithelial cell, cervical cancer cell line, PMID 19322201
SERPINA1 interacts with ADAMTS4 (physical association). coimmunoprecipitation, fibroblast, kidney, PMID 16099106; two hybrid, PMID 16099106
SERPINA3 interacts with ADAMTS4 (physical association). two hybrid, PMID 16099106